Text mining of the figure suggests these Homo sapiens genes: GSK3B, GRM2, MAPT, FZD4, NMUR1, LPAR3, LGR6, MRGPRX3, MRGPRX4, GPR151, OXER1, GPRC6A, MRGPRX1, VN1R17P, GPR166P, GRM1, GRM3, GRM4, GRM5, GRM6, GRM7, GRM8, CASR, GABBR1, GABBR2, GPR156, GPR158, GPR179, GPRC5A, GPRC5B, GPRC5C, GPRC5D, ARRB2, EPHB2, MAPK1, MAPK3, GTF2H1, SQSTM1, KHDRBS1, NUP62, DCTN4, ADRB2, GSTZ1

Caption: (A) In healthy brains, tau binds and stabilizes microtubules. β-arrestins mediate the desensitization and internalization of ligand-stimulated G protein–coupled receptors (GPCRs). This activity is also required for ligand-induced tau phosphorylation via kinases ERK, GSK3β, and CDK5. However, the autophagy cargo receptor p62/SQSTM1 readily binds and clears hyperphosphorylated tau through the autophagy-lysosome pathway. (B) In FTLD-tau and Alzheimer’s disease brains, (1) GPCRs (β2AR & mGluR2) and β-arrestins1/2 are up-regulated, which drive tau phosphorylation upon ligand-induced stimulation. Also, (2) increased β-arrestin1 promotes tau dissociation from microtubules, thereby simultaneously disrupting microtubule stability and enabling tau missorting and phosphorylation. Furthermore, (3) β-arrestins1/2 inhibit p62-mediated clearance of pathogenic tau by blocking p62 body formation. Hence, the combined effects of β-arrestin1 in GPCR ligand-stimulated tau phosphorylation, tau displacement/missorting, microtubule disruption, and impaired p62-mediated tau clearance ultimately drive tauopathy in Alzheimer’s disease and FTLD-tau.
Paper: β-arrestin1 promotes tauopathy by transducing GPCR signaling, disrupting microtubules and autophagy. Jung-AA Woo, et al. Life Sci Alliance. 2022 Mar;5(3):e202101183. PMC8675912, F7
Pathway figure: Beta-arrestins in promotion of tauopathy
